Reaction: EIIBLac + EIIALac phosphorylated <-> EIIALac + EIIBLac phosphorylated (SABIO-RK)

Staphylococcus aureus: protein-Npi-phosphohistidine---lactose phosphotransferase (EC 2.7.1.207).
  - EIIBLac + EIIALac phosphorylated => EIIALac + EIIBLac phosphorylated; rate law Michaelis-Menten; pH 7.6, 37 °C; Vmax 5e-11 mol/s, Km(EIIBLac) 3e-06 M, concentration(EIIALac phosphorylated) 0.008 mg/ml